RFA1 Scer stimulates helicase and nuclease activities of Dna2p
GO-CAM causal activity model. Organism: Saccharomyces cerevisiae S288C.

Activities:
1. activity of RFA1 [mutant phenotype: PMID 34764291]
   is causally upstream of, positive effect (+) step 2 (positive regulation of endodeoxyribonuclease activity) [mutant phenotype: PMID 34764291]

2. positive regulation of endodeoxyribonuclease activity
   input: DNA2 [PMID 34764291]

3. activity of RFA1 [mutant phenotype: PMID 34764291]
   is causally upstream of, positive effect (+) step 4 (obsolete positive regulation of DNA helicase activity) [mutant phenotype: PMID 34764291]

4. obsolete positive regulation of DNA helicase activity
   input: DNA2 [PMID 34764291]
Other statements:
- DNA2
- RFA1
- molecular_function
- positive regulation of endodeoxyribonuclease activity

Gene products: DNA2, RFA1